Pathway figure: Umbilical Cord Mesenchymal Stem Cell–Derived Exosomes Preserve Melanocyte Stem Cell Integrity Under Acute Neurogenic Oxidative Stress via Activation of the Nrf2–ARE Pathway in C57BL/6J Mice
Paper: Umbilical Cord Mesenchymal Stem Cell–Derived Exosomes Preserve Melanocyte Stem Cell Integrity Under Acute Neurogenic Oxidative Stress via Activation of the Nrf2–ARE Pathway in C57BL/6J Mice. Jingbo Cui, et al. J Cosmet Dermatol. 2026 Apr 24;25(4). PMC13108552, F1

Caption: Schematic representation of exosome‐mediated activation of the Nrf2 antioxidant signaling pathway
